Subunit: JMJD7
Organism: Homo sapiens

Complexes listed under this subunit:
- JMJD7 x4 [PDB; PDB:5nfn, PDB:5nfo]